Organism: Salinispora arenicola (strain CNS-205)

Sub-pathway: malonyl-CoA from acetyl-CoA
Step 1 of 1: Acetyl-coenzyme A carboxylase carboxyl transferase subunits beta/alpha, gene accD (Sare_2689), UniProt A8M4V8, EC 2.1.3.15
  N(6)-carboxybiotinyl-L-lysyl-[protein] + acetyl-CoA = N(6)-biotinyl-L-lysyl-[protein] + malonyl-CoA [RHEA:54728]
  Cofactors: Zn(2+)
  Location: Cytoplasm

Pathway: malonyl-CoA biosynthesis (lipid metabolism) in Salinispora arenicola (strain CNS-205).
